Ligand: INT-767
Type: synthetic organic

Targets:
Farnesoid X receptor [NR1H4] (agonist; pEC50 7.5; human; PMID 20631053)
GPBA receptor [GPBAR1] (agonist; pEC50 6.2; human; PMID 20631053)